Pathway: N-acetylmuramate degradation
Organism: Bacillus anthracis (strain CDC 684 / NRRL 3495)

Class: Amino-sugar metabolism

Member: N-acetylmuramic acid 6-phosphate etherase, gene murQ (BAMEG_3734), UniProt C3LE93, EC 4.2.1.126
  N-acetyl-D-muramate 6-phosphate + H2O = N-acetyl-D-glucosamine 6-phosphate + (R)-lactate [RHEA:26410]
  Evidence for the pathway: by sequence model
